A drug

## Properties
- Type: Monoclonal antibody

## Efficacy
- Antineoplastic, Immunomodulator, Anti-CD20 antibody

## Targets
- CD20

## Pathways of the targets
- Hematopoietic cell lineage (hsa04640)

The drug described above: Tositumomab 131 iodine
KEGG drug D08622
Also called: Tositumomab iodine 131I; Bexxar (TN)

## Classification
- Anatomical Therapeutic Chemical (ATC) classification > V VARIOUS > V10 THERAPEUTIC RADIOPHARMACEUTICALS > V10X OTHER THERAPEUTIC RADIOPHARMACEUTICALS > V10XA Iodine (131I) compounds > V10XA53 Tositumomab/iodine (131I) tositumomab
- Target-based classification of drugs > Cell surface molecules and ligands > Other cell surface molecules > CD molecules > CD20

## Comment
- ATC code: V10XA53

## Cross-references
- CAS: 192391-48-3
- PubChem: 96025306
